Ozone (part 44 of 46)
Homo sapiens, Comparative Toxicogenomics Database, MeSH D010126

- [Volatile Organic Compounds co-treated with Ozone] results in increased oxidation of ZNF57 mRNA (PMID 32699268)
- [Acrolein co-treated with methacrylaldehyde co-treated with alpha-pinene co-treated with Ozone] results in decreased expression of ZNF573 mRNA (PMID 32699268)
- [Air Pollutants results in increased abundance of [Acrolein co-treated with methacrylaldehyde co-treated with alpha-pinene co-treated with Ozone]] which results in decreased expression of ZNF573 mRNA (PMID 32699268)
- [Air Pollutants results in increased abundance of Ozone] which affects the expression of ZNF573 mRNA (PMID 35430440)
- [Volatile Organic Compounds co-treated with Ozone] results in decreased expression of ZNF573 mRNA (PMID 32699268)
- [Air Pollutants results in increased abundance of Ozone] which affects the expression of ZNF581 mRNA (PMID 35430440)
- [Air Pollutants results in increased abundance of Ozone] which affects the expression of ZNF585B mRNA (PMID 35430440)
- [Acrolein co-treated with methacrylaldehyde co-treated with alpha-pinene co-treated with Ozone] results in increased oxidation of ZNF587B mRNA (PMID 32699268)
- [Air Pollutants results in increased abundance of [Acrolein co-treated with methacrylaldehyde co-treated with alpha-pinene co-treated with Ozone]] which results in increased oxidation of ZNF587B mRNA (PMID 32699268)
- [Volatile Organic Compounds co-treated with Ozone] results in increased oxidation of ZNF587B mRNA (PMID 32699268)
- [Acrolein co-treated with methacrylaldehyde co-treated with alpha-pinene co-treated with Ozone] results in decreased expression of ZNF589 mRNA (PMID 32699268)
- [Air Pollutants results in increased abundance of [Acrolein co-treated with methacrylaldehyde co-treated with alpha-pinene co-treated with Ozone]] which results in decreased expression of ZNF589 mRNA (PMID 32699268)
- [Air Pollutants results in increased abundance of Ozone] which affects the expression of ZNF589 mRNA (PMID 35430440)
- [Volatile Organic Compounds co-treated with Ozone] results in decreased expression of ZNF589 mRNA (PMID 32699268)
- [Acrolein co-treated with methacrylaldehyde co-treated with Ozone] results in increased oxidation of ZNF592 mRNA (PMID 32845096)
- [Air Pollutants results in increased abundance of Ozone] which affects the expression of ZNF594 mRNA (PMID 35430440)
- [Acrolein co-treated with methacrylaldehyde co-treated with alpha-pinene co-treated with Ozone] results in decreased expression of ZNF597 mRNA (PMID 32699268)
- [Air Pollutants results in increased abundance of [Acrolein co-treated with methacrylaldehyde co-treated with alpha-pinene co-treated with Ozone]] which results in decreased expression of ZNF597 mRNA (PMID 32699268)
- [Volatile Organic Compounds co-treated with Ozone] results in decreased expression of ZNF597 mRNA (PMID 32699268)
- [Air Pollutants results in increased abundance of Ozone] which affects the expression of ZNF598 mRNA (PMID 35430440)
- [Acrolein co-treated with methacrylaldehyde co-treated with alpha-pinene co-treated with Ozone] results in decreased expression of ZNF608 mRNA (PMID 32699268)
- [Air Pollutants results in increased abundance of [Acrolein co-treated with methacrylaldehyde co-treated with alpha-pinene co-treated with Ozone]] which results in decreased expression of ZNF608 mRNA (PMID 32699268)
- [Volatile Organic Compounds co-treated with Ozone] results in decreased expression of ZNF608 mRNA (PMID 32699268)
- [Air Pollutants results in increased abundance of Ozone] which affects the expression of ZNF619 mRNA (PMID 35430440)
- [Air Pollutants results in increased abundance of Ozone] which affects the expression of ZNF621 mRNA (PMID 35430440)
- [Acrolein co-treated with methacrylaldehyde co-treated with alpha-pinene co-treated with Ozone] results in increased oxidation of ZNF624 mRNA (PMID 32699268)
- [Air Pollutants results in increased abundance of [Acrolein co-treated with methacrylaldehyde co-treated with alpha-pinene co-treated with Ozone]] which results in increased oxidation of ZNF624 mRNA (PMID 32699268)
- [Volatile Organic Compounds co-treated with Ozone] results in increased oxidation of ZNF624 mRNA (PMID 32699268)
- [Acrolein co-treated with methacrylaldehyde co-treated with alpha-pinene co-treated with Ozone] results in increased oxidation of ZNF627 mRNA (PMID 32699268)
- [Air Pollutants results in increased abundance of [Acrolein co-treated with methacrylaldehyde co-treated with alpha-pinene co-treated with Ozone]] which results in increased oxidation of ZNF627 mRNA (PMID 32699268)
- [Volatile Organic Compounds co-treated with Ozone] results in increased oxidation of ZNF627 mRNA (PMID 32699268)
- [Air Pollutants results in increased abundance of Ozone] which affects the expression of ZNF628 mRNA (PMID 35430440)
- [Acrolein co-treated with methacrylaldehyde co-treated with alpha-pinene co-treated with Ozone] results in decreased expression of ZNF644 mRNA (PMID 32699268)
- [Air Pollutants results in increased abundance of [Acrolein co-treated with methacrylaldehyde co-treated with alpha-pinene co-treated with Ozone]] which results in decreased expression of ZNF644 mRNA (PMID 32699268)
- [Volatile Organic Compounds co-treated with Ozone] results in decreased expression of ZNF644 mRNA (PMID 32699268)
- [Acrolein co-treated with methacrylaldehyde co-treated with alpha-pinene co-treated with Ozone] results in increased expression of ZNF655 mRNA (PMID 32699268)
- [Air Pollutants results in increased abundance of [Acrolein co-treated with methacrylaldehyde co-treated with alpha-pinene co-treated with Ozone]] which results in increased expression of ZNF655 mRNA (PMID 32699268)
- [Volatile Organic Compounds co-treated with Ozone] results in increased expression of ZNF655 mRNA (PMID 32699268)
- [Air Pollutants results in increased abundance of Ozone] which affects the expression of ZNF662 mRNA (PMID 35430440)
- [Acrolein co-treated with methacrylaldehyde co-treated with alpha-pinene co-treated with Ozone] results in decreased expression of ZNF667 mRNA (PMID 32699268)
- [Acrolein co-treated with methacrylaldehyde co-treated with Ozone] results in decreased expression of ZNF667 mRNA (PMID 32845096)
- [Air Pollutants results in increased abundance of [Acrolein co-treated with methacrylaldehyde co-treated with alpha-pinene co-treated with Ozone]] which results in decreased expression of ZNF667 mRNA (PMID 32699268)
- [Volatile Organic Compounds co-treated with Ozone] results in decreased expression of ZNF667 mRNA (PMID 32699268)
- [Acrolein co-treated with methacrylaldehyde co-treated with alpha-pinene co-treated with Ozone] results in decreased expression of and results in increased oxidation of ZNF668 mRNA (PMID 32699268)
- [Air Pollutants results in increased abundance of [Acrolein co-treated with methacrylaldehyde co-treated with alpha-pinene co-treated with Ozone]] which results in decreased expression of and results in increased oxidation of ZNF668 mRNA (PMID 32699268)
- [Volatile Organic Compounds co-treated with Ozone] results in decreased expression of and results in increased oxidation of ZNF668 mRNA (PMID 32699268)
- [Air Pollutants results in increased abundance of Ozone] which affects the expression of ZNF675 mRNA (PMID 35430440)
- [Acrolein co-treated with methacrylaldehyde co-treated with alpha-pinene co-treated with Ozone] results in decreased expression of ZNF682 mRNA (PMID 32699268)
- [Air Pollutants results in increased abundance of [Acrolein co-treated with methacrylaldehyde co-treated with alpha-pinene co-treated with Ozone]] which results in decreased expression of ZNF682 mRNA (PMID 32699268)
- [Volatile Organic Compounds co-treated with Ozone] results in decreased expression of ZNF682 mRNA (PMID 32699268)
- [Air Pollutants results in increased abundance of Ozone] which affects the expression of ZNF691 mRNA (PMID 35430440)
- [Acrolein co-treated with methacrylaldehyde co-treated with alpha-pinene co-treated with Ozone] results in decreased expression of ZNF699 mRNA (PMID 32699268)
- [Air Pollutants results in increased abundance of [Acrolein co-treated with methacrylaldehyde co-treated with alpha-pinene co-treated with Ozone]] which results in decreased expression of ZNF699 mRNA (PMID 32699268)
- [Volatile Organic Compounds co-treated with Ozone] results in decreased expression of ZNF699 mRNA (PMID 32699268)
- [Air Pollutants results in increased abundance of Ozone] which affects the expression of ZNF70 mRNA (PMID 35430440)
- [Air Pollutants results in increased abundance of Ozone] which affects the expression of ZNF701 mRNA (PMID 35430440)
- [Air Pollutants results in increased abundance of Ozone] which affects the expression of ZNF703 mRNA (PMID 35430440)
- [Acrolein co-treated with methacrylaldehyde co-treated with alpha-pinene co-treated with Ozone] results in increased oxidation of ZNF707 mRNA (PMID 32699268)
- [Air Pollutants results in increased abundance of [Acrolein co-treated with methacrylaldehyde co-treated with alpha-pinene co-treated with Ozone]] which results in increased oxidation of ZNF707 mRNA (PMID 32699268)
- [Volatile Organic Compounds co-treated with Ozone] results in increased oxidation of ZNF707 mRNA (PMID 32699268)
- [Acrolein co-treated with methacrylaldehyde co-treated with alpha-pinene co-treated with Ozone] results in decreased expression of ZNF714 mRNA (PMID 32699268)
- [Air Pollutants results in increased abundance of [Acrolein co-treated with methacrylaldehyde co-treated with alpha-pinene co-treated with Ozone]] which results in decreased expression of ZNF714 mRNA (PMID 32699268)
- [Volatile Organic Compounds co-treated with Ozone] results in decreased expression of ZNF714 mRNA (PMID 32699268)
- [Acrolein co-treated with methacrylaldehyde co-treated with alpha-pinene co-treated with Ozone] results in increased expression of ZNF717 mRNA (PMID 32699268)
- [Air Pollutants results in increased abundance of [Acrolein co-treated with methacrylaldehyde co-treated with alpha-pinene co-treated with Ozone]] which results in increased expression of ZNF717 mRNA (PMID 32699268)
- [Volatile Organic Compounds co-treated with Ozone] results in increased expression of ZNF717 mRNA (PMID 32699268)
- [Acrolein co-treated with methacrylaldehyde co-treated with alpha-pinene co-treated with Ozone] results in decreased expression of ZNF721 mRNA (PMID 32699268)
- [Air Pollutants results in increased abundance of [Acrolein co-treated with methacrylaldehyde co-treated with alpha-pinene co-treated with Ozone]] which results in decreased expression of ZNF721 mRNA (PMID 32699268)
- [Volatile Organic Compounds co-treated with Ozone] results in decreased expression of ZNF721 mRNA (PMID 32699268)
- [Air Pollutants results in increased abundance of Ozone] which affects the expression of ZNF737 mRNA (PMID 35430440)
- [Acrolein co-treated with methacrylaldehyde co-treated with alpha-pinene co-treated with Ozone] results in decreased expression of ZNF74 mRNA (PMID 32699268)
- [Air Pollutants results in increased abundance of [Acrolein co-treated with methacrylaldehyde co-treated with alpha-pinene co-treated with Ozone]] which results in decreased expression of ZNF74 mRNA (PMID 32699268)
- [Volatile Organic Compounds co-treated with Ozone] results in decreased expression of ZNF74 mRNA (PMID 32699268)
- [Air Pollutants results in increased abundance of Ozone] which affects the expression of ZNF746 mRNA (PMID 35430440)
- [Air Pollutants results in increased abundance of Ozone] which affects the expression of ZNF749 mRNA (PMID 35430440)
- [Air Pollutants results in increased abundance of Ozone] which affects the expression of ZNF75A mRNA (PMID 35430440)
- [Acrolein co-treated with methacrylaldehyde co-treated with alpha-pinene co-treated with Ozone] results in decreased expression of ZNF761 mRNA (PMID 32699268)
- [Air Pollutants results in increased abundance of [Acrolein co-treated with methacrylaldehyde co-treated with alpha-pinene co-treated with Ozone]] which results in decreased expression of ZNF761 mRNA (PMID 32699268)
- [Volatile Organic Compounds co-treated with Ozone] results in decreased expression of ZNF761 mRNA (PMID 32699268)
- [Air Pollutants results in increased abundance of Ozone] which affects the expression of ZNF764 mRNA (PMID 35430440)
- [Air Pollutants results in increased abundance of Ozone] which affects the expression of ZNF766 mRNA (PMID 35430440)
- [Air Pollutants results in increased abundance of Ozone] which affects the expression of ZNF770 mRNA (PMID 35430440)
- [Acrolein co-treated with methacrylaldehyde co-treated with alpha-pinene co-treated with Ozone] results in decreased expression of and results in increased oxidation of ZNF772 mRNA (PMID 32699268)
- [Acrolein co-treated with methacrylaldehyde co-treated with Ozone] results in decreased expression of ZNF772 mRNA (PMID 32845096)
- [Air Pollutants results in increased abundance of [Acrolein co-treated with methacrylaldehyde co-treated with alpha-pinene co-treated with Ozone]] which results in decreased expression of and results in increased oxidation of ZNF772 mRNA (PMID 32699268)
- [Volatile Organic Compounds co-treated with Ozone] results in decreased expression of and results in increased oxidation of ZNF772 mRNA (PMID 32699268)
- [Acrolein co-treated with methacrylaldehyde co-treated with alpha-pinene co-treated with Ozone] results in increased oxidation of ZNF780A mRNA (PMID 32699268)
- [Acrolein co-treated with methacrylaldehyde co-treated with Ozone] results in increased oxidation of ZNF780A mRNA (PMID 32845096)
- [Air Pollutants results in increased abundance of [Acrolein co-treated with methacrylaldehyde co-treated with alpha-pinene co-treated with Ozone]] which results in increased oxidation of ZNF780A mRNA (PMID 32699268)
- [Volatile Organic Compounds co-treated with Ozone] results in increased oxidation of ZNF780A mRNA (PMID 32699268)
- [Air Pollutants results in increased abundance of Ozone] which affects the expression of ZNF787 mRNA (PMID 35430440)
- [Acrolein co-treated with methacrylaldehyde co-treated with alpha-pinene co-treated with Ozone] results in increased oxidation of ZNF790 mRNA (PMID 32699268)
- [Air Pollutants results in increased abundance of [Acrolein co-treated with methacrylaldehyde co-treated with alpha-pinene co-treated with Ozone]] which results in increased oxidation of ZNF790 mRNA (PMID 32699268)
- [Volatile Organic Compounds co-treated with Ozone] results in increased oxidation of ZNF790 mRNA (PMID 32699268)
- [Acrolein co-treated with methacrylaldehyde co-treated with alpha-pinene co-treated with Ozone] results in decreased expression of ZNF791 mRNA (PMID 32699268)
- [Air Pollutants results in increased abundance of [Acrolein co-treated with methacrylaldehyde co-treated with alpha-pinene co-treated with Ozone]] which results in decreased expression of ZNF791 mRNA (PMID 32699268)
- [Air Pollutants results in increased abundance of Ozone] which affects the expression of ZNF791 mRNA (PMID 35430440)
- [Volatile Organic Compounds co-treated with Ozone] results in decreased expression of ZNF791 mRNA (PMID 32699268)
- [Air Pollutants results in increased abundance of Ozone] which affects the expression of ZNF792 mRNA (PMID 35430440)
- [Air Pollutants results in increased abundance of Ozone] which affects the expression of ZNF808 mRNA (PMID 35430440)
- [Air Pollutants results in increased abundance of Ozone] which affects the expression of ZNF813 mRNA (PMID 35430440)
- [Acrolein co-treated with methacrylaldehyde co-treated with alpha-pinene co-treated with Ozone] results in increased expression of ZNF821 mRNA (PMID 32699268)
- [Air Pollutants results in increased abundance of [Acrolein co-treated with methacrylaldehyde co-treated with alpha-pinene co-treated with Ozone]] which results in increased expression of ZNF821 mRNA (PMID 32699268)
- [Volatile Organic Compounds co-treated with Ozone] results in increased expression of ZNF821 mRNA (PMID 32699268)
- [Air Pollutants results in increased abundance of Ozone] which affects the expression of ZNF829 mRNA (PMID 35430440)
- [Acrolein co-treated with methacrylaldehyde co-treated with alpha-pinene co-treated with Ozone] results in increased expression of ZNF83 mRNA (PMID 32699268)
- [Air Pollutants results in increased abundance of [Acrolein co-treated with methacrylaldehyde co-treated with alpha-pinene co-treated with Ozone]] which results in increased expression of ZNF83 mRNA (PMID 32699268)
- [Volatile Organic Compounds co-treated with Ozone] results in increased expression of ZNF83 mRNA (PMID 32699268)
- [Air Pollutants results in increased abundance of Ozone] which affects the expression of ZNF836 mRNA (PMID 35430440)
- [Air Pollutants results in increased abundance of Ozone] which affects the expression of ZNF845 mRNA (PMID 35430440)
- [Air Pollutants results in increased abundance of Ozone] which affects the expression of ZNF865 mRNA (PMID 35430440)
- [Air Pollutants results in increased abundance of Ozone] which affects the expression of ZNF879 mRNA (PMID 35430440)
- [Air Pollutants results in increased abundance of Ozone] which affects the expression of ZNF891 mRNA (PMID 35430440)
- [Acrolein co-treated with methacrylaldehyde co-treated with alpha-pinene co-treated with Ozone] results in increased expression of ZNG1C mRNA (PMID 32699268)
- [Air Pollutants results in increased abundance of [Acrolein co-treated with methacrylaldehyde co-treated with alpha-pinene co-treated with Ozone]] which results in increased expression of ZNG1C mRNA (PMID 32699268)
- [Volatile Organic Compounds co-treated with Ozone] results in increased expression of ZNG1C mRNA (PMID 32699268)
- [Acrolein co-treated with methacrylaldehyde co-treated with alpha-pinene co-treated with Ozone] results in increased oxidation of ZNG1E mRNA (PMID 32699268)
- [Air Pollutants results in increased abundance of [Acrolein co-treated with methacrylaldehyde co-treated with alpha-pinene co-treated with Ozone]] which results in increased oxidation of ZNG1E mRNA (PMID 32699268)
- [Volatile Organic Compounds co-treated with Ozone] results in increased oxidation of ZNG1E mRNA (PMID 32699268)
- [Air Pollutants results in increased abundance of Ozone] which affects the expression of ZNHIT2 mRNA (PMID 35430440)
- [Air Pollutants results in increased abundance of Ozone] which affects the expression of ZNRF2 mRNA (PMID 35430440)
- [Air Pollutants results in increased abundance of Ozone] which affects the expression of ZSCAN12 mRNA (PMID 35430440)
- [Acrolein co-treated with methacrylaldehyde co-treated with alpha-pinene co-treated with Ozone] results in increased oxidation of ZSCAN18 mRNA (PMID 32699268)
- [Air Pollutants results in increased abundance of [Acrolein co-treated with methacrylaldehyde co-treated with alpha-pinene co-treated with Ozone]] which results in increased oxidation of ZSCAN18 mRNA (PMID 32699268)
- [Volatile Organic Compounds co-treated with Ozone] results in increased oxidation of ZSCAN18 mRNA (PMID 32699268)
- [Acrolein co-treated with methacrylaldehyde co-treated with alpha-pinene co-treated with Ozone] results in increased expression of and results in increased oxidation of ZSCAN29 mRNA (PMID 32699268)
- [Air Pollutants results in increased abundance of [Acrolein co-treated with methacrylaldehyde co-treated with alpha-pinene co-treated with Ozone]] which results in increased expression of and results in increased oxidation of ZSCAN29 mRNA (PMID 32699268)
- [Air Pollutants results in increased abundance of Ozone] which affects the expression of ZSCAN29 mRNA (PMID 35430440)
- [Volatile Organic Compounds co-treated with Ozone] results in increased expression of and results in increased oxidation of ZSCAN29 mRNA (PMID 32699268)
- [Air Pollutants results in increased abundance of Ozone] which affects the expression of ZSCAN32 mRNA (PMID 35430440)
- [Air Pollutants results in increased abundance of Ozone] which affects the expression of ZSWIM8 mRNA (PMID 35430440)
- [Acrolein co-treated with methacrylaldehyde co-treated with alpha-pinene co-treated with Ozone] results in decreased expression of ZXDC mRNA (PMID 32699268)
- [Air Pollutants results in increased abundance of [Acrolein co-treated with methacrylaldehyde co-treated with alpha-pinene co-treated with Ozone]] which results in decreased expression of ZXDC mRNA (PMID 32699268)
- [Air Pollutants results in increased abundance of Ozone] which affects the expression of ZXDC mRNA (PMID 35430440)
- [Volatile Organic Compounds co-treated with Ozone] results in decreased expression of ZXDC mRNA (PMID 32699268)
- [Air Pollutants results in increased abundance of Ozone] which affects the expression of ZZEF1 mRNA (PMID 35430440)

Effects on cell and tissue processes:
- ITGB4 inhibits the reaction [[Air Pollutants results in increased abundance of Ozone] which results in increased apoptotic process], in Bronchi, Epithelial Cells, Cell Line (PMID 20510671)
- Ozone affects aspartate metabolic process, in Plasma (PMID 33993003)
- [Ascorbic Acid co-treated with alpha-Tocopherol co-treated with ferulic acid] inhibits the reaction [[Ozone co-treated with Oxygen] results in decreased cell population proliferation], in Keratinocytes (PMID 26270818)
- [Ozone co-treated with Oxygen] results in decreased cell population proliferation, in Keratinocytes (PMID 26270818)
- [Ozone co-treated with Methotrexate] results in increased cell redox homeostasis, in Blood (PMID 27450487)
- Ozone inhibits the reaction [Hydrogen Peroxide results in decreased cell redox homeostasis], in A549 Cells (PMID 27842206)
- [Cannabidiol co-treated with Gemcitabine] promotes the reaction [[Oxygen co-treated with Ozone] results in decreased cellular metabolic process], in Pancreatic Ducts, Cell Line, Tumor (PMID 32992648)
- [Cannabidiol co-treated with Paclitaxel] promotes the reaction [[Oxygen co-treated with Ozone] results in decreased cellular metabolic process], in Pancreatic Ducts, Cell Line, Tumor (PMID 32992648)
- Cannabidiol promotes the reaction [[Oxygen co-treated with Ozone] results in decreased cellular metabolic process], in Pancreatic Ducts, Cell Line, Tumor (PMID 32992648)
- Gemcitabine promotes the reaction [Cannabidiol promotes the reaction [[Oxygen co-treated with Ozone] results in decreased cellular metabolic process]], in Pancreatic Ducts, Cell Line, Tumor (PMID 32992648)
- [Oxygen co-treated with Ozone] results in decreased cellular metabolic process, in Pancreatic Ducts, Cell Line, Tumor (PMID 32992648)
- Paclitaxel promotes the reaction [Cannabidiol promotes the reaction [[Oxygen co-treated with Ozone] results in decreased cellular metabolic process]], in Pancreatic Ducts, Cell Line, Tumor (PMID 32992648)
- [[[Ozone results in increased cellular response to ozone] which affects regulation of innate immune response] which affects regulation of inflammatory response] which affects regulation of leukocyte activation, in Sputum (PMID 23033980)
- alpha-Tocopherol inhibits the reaction [Ozone results in increased chloride transmembrane transport], in A549 Cells (PMID 27886375)
- Ozone results in increased chloride transmembrane transport, in A549 Cells (PMID 27886375)
- [[Acrolein co-treated with methacrylaldehyde co-treated with Ozone] affects cholesterol homeostasis] which results in decreased abundance of Cholesterol, in Lung, Epithelial Cells, Cells, Cultured (PMID 32845096)
- [Acrolein co-treated with methacrylaldehyde co-treated with alpha-pinene co-treated with Ozone] affects cholesterol metabolic process, in Lung, Cell Line (PMID 32699268)
- [[Acrolein co-treated with methacrylaldehyde co-treated with alpha-pinene co-treated with Ozone] affects cholesterol metabolic process] which results in decreased abundance of Cholesterol, in Lung, Cell Line (PMID 32699268)
- [Air Pollutants results in increased abundance of [Acrolein co-treated with methacrylaldehyde co-treated with alpha-pinene co-treated with Ozone]] which affects cholesterol metabolic process, in Lung, Cell Line (PMID 32699268)
- [[Air Pollutants results in increased abundance of [Acrolein co-treated with methacrylaldehyde co-treated with alpha-pinene co-treated with Ozone]] which affects cholesterol metabolic process] which results in decreased abundance of Cholesterol, in Lung, Cell Line (PMID 32699268)
- Ozone results in increased cholesterol metabolic process, in Lung (PMID 27703007)
- Ozone results in increased cholesterol metabolic process, in Bronchi, Epithelial Cells, Cell Line (PMID 27703007)
- Ozone results in increased cholesterol metabolic process, in Bronchi, Epithelial Cells, Cells, Cultured (PMID 27703007)
- [Ozone results in increased cholesterol metabolic process] which results in increased chemical synthesis of 5,6-epoxycholesterol, in Lung (PMID 27703007)
- [Ozone results in increased cholesterol metabolic process] which results in increased chemical synthesis of 5,6-epoxycholesterol, in Bronchi, Epithelial Cells, Cell Line (PMID 27703007)
- [Ozone results in increased cholesterol metabolic process] which results in increased chemical synthesis of 5,6-epoxycholesterol, in Bronchi, Epithelial Cells, Cells, Cultured (PMID 27703007)
- [Ozone results in increased cholesterol metabolic process] which results in increased chemical synthesis of atheronal-A, in Lung (PMID 27703007)
- [Ozone results in increased cholesterol metabolic process] which results in increased chemical synthesis of atheronal-B, in Bronchi, Epithelial Cells, Cell Line (PMID 27703007)
- [Ozone results in increased cholesterol metabolic process] which results in increased chemical synthesis of atheronal-B, in Bronchi, Epithelial Cells, Cells, Cultured (PMID 27703007)
- [Volatile Organic Compounds co-treated with Ozone] affects cholesterol metabolic process, in Lung, Cell Line (PMID 32699268)
- [[Volatile Organic Compounds co-treated with Ozone] affects cholesterol metabolic process] which results in decreased abundance of Cholesterol, in Lung, Cell Line (PMID 32699268)
- Ozone affects cytokine production involved in immune response, in Serum (PMID 32000783)
- KEAP1 protein inhibits the reaction [[Ozone co-treated with Oxygen] results in increased DNA-binding transcription factor activity], in HeLa Cells (PMID 29864481)
- [Ozone co-treated with Oxygen] results in increased DNA-binding transcription factor activity, in HeLa Cells (PMID 29864481)
- [Air Pollutants results in increased abundance of Ozone] which results in increased DNA methylation, in Blood (PMID 27219456)
- [Air Pollutants results in increased abundance of Ozone] which affects DNA methylation on cytosine within a CG sequence, in Fetal Blood (PMID 35835166)
- Ozone results in increased eosinophil extravasation, in Sputum (PMID 20085630)
- [Air Pollutants results in increased abundance of Ozone] which results in increased epithelial to mesenchymal transition, in Bronchi, Epithelial Cells (PMID 29791759)
- CTNNAL1 protein inhibits the reaction [[Air Pollutants results in increased abundance of Ozone] which results in increased epithelial to mesenchymal transition], in Bronchi, Epithelial Cells (PMID 29791759)
- [Acrolein co-treated with methacrylaldehyde co-treated with alpha-pinene co-treated with Ozone] affects filamentous actin, in Lung, Cell Line (PMID 32699268)
- [Air Pollutants results in increased abundance of [Acrolein co-treated with methacrylaldehyde co-treated with alpha-pinene co-treated with Ozone]] which affects filamentous actin, in Lung, Cell Line (PMID 32699268)
- [Volatile Organic Compounds co-treated with Ozone] affects filamentous actin, in Lung, Cell Line (PMID 32699268)
- Ozone results in increased gene expression, in Plasma (PMID 18332784)
- Ozone affects glutamate metabolic process, in Plasma (PMID 33993003)
- Ozone affects heart contraction, in Heart (PMID 18091001)
- Ozone results in increased interleukin-6 production, in Blood (PMID 20056584)
- Ozone affects iron ion homeostasis, in Bronchi, Epithelial Cells, Cells, Cultured (PMID 24862973)
- Ozone results in increased iron ion transport, in Bronchi, Epithelial Cells, Cells, Cultured (PMID 24862973)
- [Ozone results in increased iron ion transport] which results in increased import of Iron, in Bronchi, Epithelial Cells, Cells, Cultured (PMID 24862973)
- Ozone results in increased lipid catabolic process, in Blood, Leukocytes, Mononuclear, Monocytes (PMID 25218903)
- Ozone results in increased lipid catabolic process, in Respiratory Aerosols and Droplets (PMID 20085630)
- [Vehicle Emissions co-treated with Ozone] affects lymphocyte homeostasis, in Lymphocytes (PMID 27058360)
- [Vehicle Emissions results in increased abundance of Ozone] which results in increased membrane lipid catabolic process, in Bronchi, Epithelial Cells, Cell Line (PMID 21043989)
- [Vehicle Emissions co-treated with Ozone] affects monocyte homeostasis, in Monocytes (PMID 27058360)
- Ozone results in increased mRNA transcription, in Neural Stem Cells, Cell Line, Tumor (PMID 28652203)
- [Ozone results in increased oxidation of dimethylselenide] which results in decreased ncRNA transcription, in Lung, Epithelial Cells, Cell Line (PMID 33656867)
- [[Ozone results in increased oxidation of dimethylselenide] which results in decreased ncRNA transcription] which results in decreased expression of ADSS2 mRNA, in Lung, Epithelial Cells, Cell Line (PMID 33656867)
- [[Ozone results in increased oxidation of dimethylselenide] which results in decreased ncRNA transcription] which results in decreased expression of ALDH3A1 mRNA, in Lung, Epithelial Cells, Cell Line (PMID 33656867)
- [[Ozone results in increased oxidation of dimethylselenide] which results in decreased ncRNA transcription] which results in decreased expression of ALDOC mRNA, in Lung, Epithelial Cells, Cell Line (PMID 33656867)
